SynGO synapse annotation of Cacnb4
Organism: Mus musculus
Type: Gene Ontology causal activity model
Rationale: Electrophysiological analysis of evoked synaptic currents in CACNAB4 KO animals in somatosensroy thalamic neurons. A strong parallel decrease in both NMDA and non-NMDA components strongly implies a defect which is presynaptic in origin. The absence of an impact on inhibitory transmission suggests it is not related AP waveform changes. 8/2/2018 Pim - Literal: "We found a similar decrease in glutamatergic but not GABAergic responses in Cacna1atg homozygotes, suggesting that the independent mutations in the two strains each affected P/Q channel function by causing defective neurotransmitter release specific to glutamatergic synapses in the somatosensory thalamus.. Experimental description: Methods: Mouse colonies Colonies of Cacnb4lh homozygotes and their nonepileptic background control strain [designated 1/1: descended from (C57BL/ 6JEi 3 C3H/HeSnJ) F1s] were maintained in the Duke University vivarium. Male lethargic heterozygotes (Cacnb4lh/1) were bred with female lethargic heterozygotes to produce 25% homozygous Cacnb4lh in the progeny
Gene products: Cacnb4

Annotated activities:
1. voltage-gated calcium channel activity involved in regulation of presynaptic cytosolic calcium levels, enabled by Cacnb4 [electrophysiology assay, field potential recording, knockout, patch-clamp recording: PMID 10322048]
   occurs in: glutamatergic synapse (part of dorsal plus ventral thalamus) [PMID 10322048]